MNXR123513: cis,cis-Delta19-37-C56:2-[acp] methyltransferase-hydroxylase

Reaction: S-adenosyl-L-homocysteine (MNXM1102167) + H(+) (MNXM1) + a cis-delta19-37-hydroxy-38-methyl-C57:1-[acp] (MNXM8435) = S-adenosyl-L-methionine (MNXM1363767) + a cis,cis-delta19-37-C56:2-[acp] (MNXM8431) + H2O (WATER)
Mass and charge balanced.
EC numbers: 2.1.1

The same reaction in each source database:
- MetaCyc RXN1G-2527 (cis,cis-Delta19-37-C56:2-[acp] methyltransferase-hydroxylase): S-adenosyl-L-methionine + a cis,cis-delta19-37-C56:2-[acp] + H2O => a cis-delta19-37-hydroxy-38-methyl-C57:1-[acp] + S-adenosyl-L-homocysteine + H+
- ModelSEED rxn46811 (cis,cis-delta19-37-C56:2-[acp] methyltransferase-hydroxylase): H2O + S-Adenosyl-L-methionine + a cis,cis-delta19-37-C56:2-[acp] = S-Adenosyl-homocysteine + H+ + a cis-delta19-37-hydroxy-38-methyl-C57:1-[acp]
